rpoe-rsea-rseb sigma-antisigma complex
Organism: Escherichia coli K-12
Complex Portal accession: CPX-2532

Regulates RpoE-mediated transcription activation by preventing the interaction between the primary sigma factor RpoE with DNA-directed RNA polymerase (RNAP). rpoE-mediated envelope stress response is the major pathway to ensure homeostasis in the envelope compartment of the cell. In response to stress, outer membrane proteins accumulate in the periplasm and activate cleavage of rseA periplasmic domain by degS (P0AEE3), triggering a proteolytic cascade that frees rpoE to activate gene expression. rseB binding to RseA prevents activated degS from cleaving rseA.

Properties: RseA, a single-pass inner membrane protein, has a cytoplasmic domain that binds and inhibits sigma-E and a periplasmic domain that binds RseB

Gene Ontology: plasma membrane (GO:0005886); transcription corepressor activity (GO:0003714); sigma factor antagonist complex (GO:1903865); negative regulation of transcription, DNA-templated (GO:0045892)

Components:
1. rseA (Anti-sigma-E factor RseA, UniProt P0AFX7)
2. rseB (Sigma-E factor regulatory protein RseB, UniProt P0AFX9)
3. rpoE (ECF RNA polymerase sigma-E factor, UniProt P0AGB6)

PDB structures: 1OR7, 3m4w
Evidence: biological system reconstruction evidence based on inference from background scientific knowledge used in manual assertion (ECO:0005547)
References: PMID 23687042